Gadd45g (MGI:MGI:1346325)
Organism: Mus musculus
Type: Gene Ontology causal activity model

Annotated activities:
- Gadd45g acts causally upstream of or within T-helper 1 cell differentiation [author statement supported by traceable reference: PMID 12213961]
- Gadd45g acts causally upstream of or within regulation of cell cycle [direct assay: PMID 12124778]
- Gadd45g acts causally upstream of or within positive regulation of MAPK cascade [direct assay: PMID 12213961]
- Gadd45g acts causally upstream of or within type II interferon production [author statement supported by traceable reference: PMID 12213961]
- Gadd45g acts causally upstream of or within negative regulation of protein kinase activity [direct assay: PMID 12124778]
- Gadd45g has protein binding; input Ccnb1 [physical interaction: PMID 12124778]
Other statements:
- Gadd45g (located in nucleus) [author statement supported by traceable reference: PMID 12124778]